MNXR145084: Glutamyl-tRNA synthetase (Gln)

Reaction: diphosphate (MNXM11) + AMP (MNXM728294) + L-Glutamyl-tRNA(Gln) (MNXM731042) = ATP (MNXM3) + a tRNAGln (MNXM71) + L-glutamate (MNXM741173)
Not balanced or not checked.
Compounds:
- diphosphate (MNXM11; chebi:33019), HO7P2, charge -3, SMILES [H]OP(=O)([O-])OP(=O)([O-])[O-]
- AMP (MNXM728294; chebi:456215), C10H12N5O7P, charge -2, SMILES NC1=NC=NC2=C1N=CN2[C@@H]1O[C@H](COP(=O)([O-])[O-])[C@@H](O)[C@H]1O
- L-Glutamyl-tRNA(Gln) (MNXM731042; biggM:glutrna_gln)
- ATP (MNXM3; chebi:30616), C10H12N5O13P3, charge -4, SMILES NC1=NC=NC2=C1N=CN2[C@@H]1O[C@H](COP(=O)([O-])OP(=O)([O-])OP(=O)([O-])[O-])[C@@H](O)[C@H]1O
- a tRNAGln (MNXM71; metacycM:GLN-tRNAs), C28H34N11O21P3*, charge -3, SMILES [*]OP(=O)([O-])OC[C@H]1O[C@@H](N2C=CC(N)=NC2=O)[C@H](O)[C@@H]1OP(=O)([O-])OC[C@H]1O[C@@H](N2C=CC(N)=NC2=O)[C@H](O)[C@@H]1OP(=O)([O-])OC[C@H]1O[C@@H](N2C=NC3=C(N)N=CN=C32)[C@H](O)[C@@H]1O
- L-glutamate (MNXM741173; chebi:29985), C5H8NO4, charge -1, SMILES [NH3+][C@@H](CCC(=O)[O-])C(=O)[O-]
EC numbers: 6.1.1.24 (glutamate--tRNA(Gln) ligase)

The same reaction in each source database:
- BiGG GLUTRS_Gln (Glutamyl-tRNA synthetase (Gln)): AMP C10H12N5O7P + Diphosphate + L-Glutamyl-tRNA(Gln) = ATP C10H12N5O13P3 + L-Glutamate + TRNA(Gln)
